MNXR201277: N-acetyl-D-galactosamine:oxygen 1-oxidoreductase

Reaction: N-acetyl-D-galactosamine (MNXM1105933) + O2 (MNXM735438) + H2O (WATER) = N-acetyl-D-galactosaminate (MNXM1370616) + H(+) (MNXM1) + H2O2 (MNXM732620)
Mass and charge balanced.
Compounds:
- N-acetyl-D-galactosamine (MNXM1105933; chebi:28037), C8H15NO6, charge 0, SMILES CC(=O)N[C@H]1C(O)O[C@H](CO)[C@H](O)[C@@H]1O
- O2 (MNXM735438; chebi:15379), O2, charge 0, SMILES O=O
- H2O (WATER; mnx:WATER), H2O, charge 0, SMILES [H]O[H]
- N-acetyl-D-galactosaminate (MNXM1370616; chebi:28655), C8H14NO7, charge -1, SMILES CC(=O)N[C@@H](C(=O)[O-])[C@@H](O)[C@@H](O)[C@H](O)CO
- H(+) (MNXM1; mnx:PROTON), H, charge 1, SMILES [H+]
- H2O2 (MNXM732620; chebi:16240), H2O2, charge 0, SMILES [H]OO[H]
EC numbers: 1.1.3.29 (N-acylhexosamine oxidase)

The same reaction in each source database:
- KEGG R12975 (N-acetyl-D-galactosamine:oxygen 1-oxidoreductase): N-Acetyl-D-galactosamine + Oxygen + H2O <=> N-acetyl-D-galactosaminate + Hydrogen peroxide
- MetaCyc RXN-22726: N-acetyl-D-galactosamine + dioxygen + H2O => N-acetyl-D-galactosaminate + hydrogen peroxide + H+
- Rhea 69512: N-acetyl-D-galactosamine + O2 + H2O = N-acetyl-D-galactosaminate + H2O2 + H(+)
